Kinetic measurements of one enzymatic reaction
Escherichia coli: beta-galactosidase (EC 3.2.1.23).
  forward direction; rate law Michaelis-Menten; pH 7.5, 25 °C; kcat/Km(3-Bromopyridyl-beta-D-galactopyranoside) 8700 M^-1 s^-1, kcat 5.5 s^-1, Km(3-Bromopyridyl-beta-D-galactopyranoside) 0.00059 ± 9e-05 M
  forward direction; rate law Michaelis-Menten; pH 7.5, 25 °C; kcat/Km(3-Bromopyridyl-beta-D-galactopyranoside) 3600 M^-1 s^-1, Km(3-Bromopyridyl-beta-D-galactopyranoside) 0.00035 ± 5e-05 M, kcat 1.75 s^-1
  forward direction; inhibited by beta-D-Galactopyranosyltrimethylammonium bromide; rate law Competitive inhibition; pH 7.5, 25 °C; Ki(beta-D-Galactopyranosyltrimethylammonium bromide) 0.014 ± 0.001 M, Km(3-Bromopyridyl-beta-D-galactopyranoside) 0.00059 ± 9e-05 M, kcat 5.5 s^-1
  forward direction; inhibited by 1-Thio-beta-D-galactopyranoside; rate law Competitive inhibition; pH 7.5, 25 °C; kcat 5.5 s^-1, Ki(1-Thio-beta-D-galactopyranoside) 0.125 ± 0.016 M, Km(3-Bromopyridyl-beta-D-galactopyranoside) 0.00059 ± 9e-05 M
Escherichia coli: beta-galactosidase (EC 3.2.1.23), ebgA (P06864), ebgC (P0AC73), ebgA (P06864). Source: The catalytic consequences of experimental evolution. Transition-state structure during catalysis by the evolved beta-galactosidases of Escherichia coli (ebg enzymes) changed by a single mutational event (PMID 2505746).
  forward direction
  values for mutant epg_a, pH 7.5, 25.0 °C: Km(3-Bromopyridyl-beta-D-galactopyranoside) 0.00041 M, kcat(3-Bromopyridyl-beta-D-galactopyranoside) 2.2 s^-1
  values for mutant epg_b, pH 7.5, 25.0 °C: Km(3-Bromopyridyl-beta-D-galactopyranoside) 0.00033 M, kcat(3-Bromopyridyl-beta-D-galactopyranoside) 5.6 s^-1
Escherichia coli: beta-galactosidase (EC 3.2.1.23), ebgA (P06864), ebgC (P0AC73), ebgC (P0AC73). Source: The catalytic consequences of experimental evolution. Transition-state structure during catalysis by the evolved beta-galactosidases of Escherichia coli (ebg enzymes) changed by a single mutational event (PMID 2505746).
  forward direction
  values for mutant epg_a, pH 7.5, 25.0 °C: Km(3-Bromopyridyl-beta-D-galactopyranoside) 0.00041 M, kcat(3-Bromopyridyl-beta-D-galactopyranoside) 2.2 s^-1
  values for mutant epg_b, pH 7.5, 25.0 °C: Km(3-Bromopyridyl-beta-D-galactopyranoside) 0.00033 M, kcat(3-Bromopyridyl-beta-D-galactopyranoside) 5.6 s^-1

Reaction: H2O + 3-Bromopyridyl-beta-D-galactopyranoside <-> beta-D-Galactose + 3-Bromopyridine (SABIO-RK)